Disinhibition of SNARE formation

Organism: Homo sapiens
Source: Reactome R-HSA-114516

The SNARE (SNAp REceptor) family of proteins are critical components of the machinery required for membrane fusion (Söllner et al. 1993, Wu et al. 2017). SNAREs can be grouped into three broad subfamilies: synaptosomal-associated proteins (SNAPs), vesicle-associated membrane proteins (VAMPs) and syntaxins. SNAPs contain two SNARE motifs and lack transmembrane domains, instead they are anchored to the membrane by thioester-linked acyl groups (Hong 2005). VAMPS or R-SNAREs have two subfamilies: short VAMPs or brevins and long VAMPs or longins. Syntaxins are evolutionarily less-well conserved, but except STX11 are transmembrane proteins (Hong 2005). Several SNARE proteins including Syntaxin-2 (STX2), STX4, STX11 and Vesicle-associated membrane protein 8 (VAMP8) are thought to be involved in platelet granule secretion (Golebiewska et al. 2013).
References, PMID: 8455717, 29066949, 24588354, 16038056

Parent pathway: Response to elevated platelet cytosolic Ca2+

Steps (the source gives no order):

Step 1: Phosphorylation of Platelet Sec-1
STXBP3 + ATP => ADP + p-STXBP3
Compartment: cytosol
Enzyme or catalyst: Activated conventional protein kinase C [plasma membrane], calcium,diacylglycerol-dependent serine/threonine kinase activity (EC 2.7.11.13)
At the beginning of this reaction, 1 molecule of 'ATP', and 1 molecule of 'Platelet SEC1 protein' are present. At the end of this reaction, 1 molecule of 'Phosphorylated platelet SEC1 protein', and 1 molecule of 'ADP' are present.
This reaction is mediated by the 'calcium-dependent protein kinase C activity' of 'Activated Ca++ and DAG dependent PKC'.
Where:
  p-STXBP3: with phosphorylated residue
  Activated conventional protein kinase C = any of Activated PKC alpha, Activated PKC beta, Activated PKC gamma
  Activated PKC alpha = complex of DAG, 2 Ca2+, PS, PRKCA
  DAG = 1,2-diacyl-sn-glycerol
  PS = 3-sn-phosphatidyl-L-serine
  Activated PKC beta = complex of PRKCB, DAG, 3 Ca2+, PS
  Activated PKC gamma = complex of DAG, 3 Ca2+, PS, PRKCG
References, PMID: 10194441
Follows, from another pathway: Activation of conventional Protein Kinase C (in Response to elevated platelet cytosolic Ca2+)

Step 2: Phosphorylation of Syntaxin-4
STX4 + ATP => ADP + p-STX4
Compartment: cytosol
Enzyme or catalyst: Activated conventional protein kinase C [plasma membrane], calcium,diacylglycerol-dependent serine/threonine kinase activity (EC 2.7.11.13)
At the beginning of this reaction, 1 molecule of 'ATP', and 1 molecule of 'Syntaxin 4' are present. At the end of this reaction, 1 molecule of 'Phosphorylated syntaxin 4', and 1 molecule of 'ADP' are present.
This reaction is mediated by the 'calcium-dependent protein kinase C activity' of 'Activated Ca++ and DAG dependent PKC'.
Where:
  p-STX4: with phosphorylated residue
References, PMID: 10856305
Follows, from another pathway: Activation of conventional Protein Kinase C (in Response to elevated platelet cytosolic Ca2+)

Participating genes (5): PRKCA, PRKCB, PRKCG, STX4, STXBP3